4-methyl-2-oxopentanoate (Homo sapiens): relations recorded in HumanCyc
The pairs below are inferred automatically from reactions and complexes. Any citations are for those, not for the pair itself.

4-methyl-2-oxopentanoate is used to produce 3-hydroxyisovalerate.